Caption: Proposed bioactivation pathway of lapatinib. MI, metabolic-intermediate.
Paper: Studies on the Role of Metabolic Activation in Tyrosine Kinase Inhibitor–Dependent Hepatotoxicity: Induction of CYP3A4 Enhances the Cytotoxicity of Lapatinib in HepaRG Cells. Klarissa D. Hardy, et al. Drug Metab Dispos. 2014 Jan;42(1):162-171. PMC3876793, F1
Pathway figure: Proposed bioactivation pathway of lapatinib
